Ethanol degradation in Homo sapiens (Human)

Class: Alcohol metabolism

Sub-pathway: acetate from ethanol
Step 2 of 2: Aldehyde dehydrogenase family 1 member B1, mitochondrial, gene ALDH1B1, UniProt P30837, EC 1.2.1.28, 1.2.1.3, 1.2.1.36, 1.7.1.-
  an aldehyde + NAD(+) + H2O => a carboxylate + NADH + 2 H(+) [RHEA:16185] PMID:20616185, PMID:25413692, PMID:35788181
  acetaldehyde + NAD(+) + H2O => acetate + NADH + 2 H(+) [RHEA:25294] PMID:20616185, PMID:35788181
  propanal + NAD(+) + H2O => propanoate + NADH + 2 H(+) [RHEA:67256] PMID:20616185
  hexanal + NAD(+) + H2O => hexanoate + NADH + 2 H(+) [RHEA:67276] PMID:20616185
  nonanal + NAD(+) + H2O => nonanoate + NADH + 2 H(+) [RHEA:69759] PMID:20616185
  benzaldehyde + NAD(+) + H2O => benzoate + NADH + 2 H(+) [RHEA:11840] PMID:20616185
  (E)-4-hydroxynon-2-enal + NAD(+) + H2O => (E)-4-hydroxynon-2-enoate + NADH + 2 H(+) [RHEA:67248] PMID:20616185
  malonaldehyde + NAD(+) + H2O => 3-oxopropanoate + NADH + 2 H(+) [RHEA:67252] PMID:20616185
  all-trans-retinal + NAD(+) + H2O = all-trans-retinoate + NADH + 2 H(+) [RHEA:42080] PMID:25413692
  nitroglycerin + NADH => 1,2-dinitroglycerol + nitrite + NAD(+) [RHEA:80159] PMID:25413692
  nitroglycerin + NADH => 1,3-dinitroglycerol + nitrite + NAD(+) [RHEA:80155] PMID:25413692
  Regulation: Inhibited by disulfiram.
  Location: Mitochondrion matrix
  Function: Broad specificity, mitochondrial aldehyde dehydrogenase that could play a role in the detoxification of alcohol-derived acetaldehyde and other aldehydes (PubMed:20616185, PubMed:25413692, PubMed:35788181). Shows an absolute preference for NAD(+) as no activity is detected with NADP(+) (PubMed:20616185, PubMed:25413692). Has a high affinity and catalytic efficiency toward aliphatic medium-chain saturated aldehydes relative to short-chain and aromatic aldehydes in vitro (PubMed:20616185). Also capable of metabolizing products of lipid peroxidation, namely 4-hydroxynon-2-enal(4-HNE) and malonaldehyde (MDA) but with lower catalytic efficiency (PubMed:20616185). In vitro, it can also display a nitroglycerin reductase activity (PubMed:25413692). Has also an esterase activity in vitro, but this may be not physiologically relevant in vivo (PubMed:20616185).
  Evidence for the pathway: curator inference (PMID:20616185)
Step 2 of 2: Aldehyde dehydrogenase, mitochondrial, gene ALDH2, UniProt P05091, EC 1.2.1.19, 1.2.1.24, 1.2.1.3, 1.2.1.36, 1.2.1.46, 1.7.1.-
  an aldehyde + NAD(+) + H2O => a carboxylate + NADH + 2 H(+) [RHEA:16185] PMID:10631996, PMID:16440063, PMID:16956664, PMID:19506075, PMID:39075523
  acetaldehyde + NAD(+) + H2O => acetate + NADH + 2 H(+) [RHEA:25294] PMID:19506075, PMID:39075523
  3,4-dihydroxyphenylacetaldehyde + NAD(+) + H2O => 3,4-dihydroxyphenylacetate + NADH + 2 H(+) [RHEA:69080] PMID:16956664
  4-aminobutanal + NAD(+) + H2O => 4-aminobutanoate + NADH + 2 H(+) [RHEA:19105]
  formaldehyde + NAD(+) + H2O => formate + NADH + 2 H(+) [RHEA:16425] PMID:33355142
  acrolein + NAD(+) + H2O => acrylate + NADH + 2 H(+) [RHEA:69084] PMID:22339434
  (E)-4-hydroxynon-2-enal + NAD(+) + H2O => (E)-4-hydroxynon-2-enoate + NADH + 2 H(+) [RHEA:67248] PMID:22339434
  all-trans-retinal + NAD(+) + H2O => all-trans-retinoate + NADH + 2 H(+) [RHEA:42080]
  succinate semialdehyde + NAD(+) + H2O => succinate + NADH + 2 H(+) [RHEA:13217]
  propanal + NAD(+) + H2O => propanoate + NADH + 2 H(+) [RHEA:67256] PMID:10631996, PMID:16440063
  malonaldehyde + NAD(+) + H2O => 3-oxopropanoate + NADH + 2 H(+) [RHEA:67252] PMID:22339434
  (2E)-but-2-enal + NAD(+) + H2O => (2E)-2-butenoate + NADH + 2 H(+) [RHEA:87183] PMID:12795606
  nitroglycerin + NADH => 1,2-dinitroglycerol + nitrite + NAD(+) [RHEA:80159] PMID:16440063, PMID:22988236, PMID:25413692
  nitroglycerin + NADH => 1,3-dinitroglycerol + nitrite + NAD(+) [RHEA:80155] PMID:16440063, PMID:25413692
  Regulation: Denitration activity toward nitroglycerin is inhibited by daizdin (PubMed:22988236). The aldehyde dehydrogenase activity toward 3,4-dihydroxyphenylacetaldehyde (DOPAL) is inhibited by 4-hydroxy-2-nonenal (4HNE) (PubMed:16956664).
  Location: Mitochondrion
  Evidence for the pathway: experimental (PMID:39075523)
Step 2 of 2: Aldehyde dehydrogenase family 3 member B1, gene ALDH3B1, UniProt P43353, EC 1.2.1.28, 1.2.1.5, 1.2.1.7, 1.2.1.48
  an aldehyde + NADP(+) + H2O => a carboxylate + NADPH + 2 H(+) [RHEA:11888] PMID:17382292
  an aldehyde + NAD(+) + H2O => a carboxylate + NADH + 2 H(+) [RHEA:16185] PMID:17382292, PMID:23721920
  a long-chain fatty aldehyde + NAD(+) + H2O => a long-chain fatty acid + NADH + 2 H(+) [RHEA:10652] PMID:23721920
  a medium-chain fatty aldehyde + NAD(+) + H2O => a medium-chain fatty acid + NADH + 2 H(+) [RHEA:69763] PMID:17382292, PMID:23721920
  octanal + NAD(+) + H2O => octanoate + NADH + 2 H(+) [RHEA:44100] PMID:17382292, PMID:23721920
  nonanal + NAD(+) + H2O => nonanoate + NADH + 2 H(+) [RHEA:69759] PMID:17382292
  hexadecanal + NAD(+) + H2O => hexadecanoate + NADH + 2 H(+) [RHEA:33739] PMID:23721920
  (2E)-octenal + NAD(+) + H2O => (2E)-octenoate + NADH + 2 H(+) [RHEA:59920] PMID:17382292
  (E)-non-2-enal + NAD(+) + H2O => (E)-non-2-enoate + NADH + 2 H(+) [RHEA:69767] PMID:17382292
  (E)-4-hydroxynon-2-enal + NAD(+) + H2O => (E)-4-hydroxynon-2-enoate + NADH + 2 H(+) [RHEA:67248] PMID:17382292
  (2E)-hexadecenal + NAD(+) + H2O => (E)-hexadec-2-enoate + NADH + 2 H(+) [RHEA:36135] PMID:23721920
  benzaldehyde + NAD(+) + H2O => benzoate + NADH + 2 H(+) [RHEA:11840] PMID:17382292
  a medium-chain fatty aldehyde + NADP(+) + H2O => a medium-chain fatty acid + NADPH + 2 H(+) [RHEA:80815] PMID:17382292
  hexanal + NADP(+) + H2O => hexanoate + NADPH + 2 H(+) [RHEA:59908] PMID:17382292
  octanal + NADP(+) + H2O => octanoate + NADPH + 2 H(+) [RHEA:59904] PMID:17382292
  nonanal + NADP(+) + H2O => nonanoate + NADPH + 2 H(+) [RHEA:80819] PMID:17382292
  (2E)-octenal + NADP(+) + H2O => (2E)-octenoate + NADPH + 2 H(+) [RHEA:59916] PMID:17382292
  (E)-non-2-enal + NADP(+) + H2O => (E)-non-2-enoate + NADPH + 2 H(+) [RHEA:60692] PMID:17382292
  (E)-4-hydroxynon-2-enal + NADP(+) + H2O => (E)-4-hydroxynon-2-enoate + NADPH + 2 H(+) [RHEA:59912] PMID:17382292
  benzaldehyde + NADP(+) + H2O => benzoate + NADPH + 2 H(+) [RHEA:21660] PMID:17382292
  Location: Cell membrane; Lipid-anchor
  Function: Oxidizes medium and long chain saturated and unsaturated fatty aldehydes generated in the plasma membrane into non-toxic fatty acids (PubMed:17382292, PubMed:23721920). May have a protective role against the cytotoxicity induced by lipid peroxidation (PubMed:17382292). Short-chain fatty aldehydes are not good substrates (PubMed:17382292). Can use both NADP(+) and NAD(+) as electron acceptor in vitro, however in vivo preference will depend on their tissue levels (PubMed:17382292). Low activity towards acetaldehyde and 3,4-dihydroxyphenylacetaldehyde (PubMed:17382292, PubMed:23721920). Able to metabolize aromatic aldehydes such as benzaldehyde to their acid form (PubMed:17382292).
Step 2 of 2: Aldehyde dehydrogenase family 3 member B2, gene ALDH3B2, UniProt P48448, EC 1.2.1.3, 1.2.1.48
  an aldehyde + NAD(+) + H2O => a carboxylate + NADH + 2 H(+) [RHEA:16185]
  a long-chain fatty aldehyde + NAD(+) + H2O => a long-chain fatty acid + NADH + 2 H(+) [RHEA:10652]
  a medium-chain fatty aldehyde + NAD(+) + H2O => a medium-chain fatty acid + NADH + 2 H(+) [RHEA:69763]
  hexadecanoate + NADH + 2 H(+) => hexadecanal + NAD(+) + H2O [RHEA:33739]
  octanal + NAD(+) + H2O => octanoate + NADH + 2 H(+) [RHEA:44100]
  Location: Lipid droplet
